Candidate Homo sapiens genes, from OCR of the figure and alias matching: MTOR, CDH1, CDH2, CD44, SOX2, NANOG

Caption: Diagram showing the model proposed for the association of EMT, CSCs and the PI3K/Akt/mTOR signaling pathway in CaP radioresistance and the effect of possible action of BEZ235 on radiosensitivity. (a) RT can induce CaP-RR cells with EMT and enhanced CSC phenotypes, and activation of the PI3K/Akt/mTOR signaling pathway, resulting in CaP metastasis and recurrence after RT. (b) A dual PI3K/mTOR inhibitor BEZ235 combined with RT can inactivate the PI3K/Akt/mTOR signaling pathway, reducing EMT and CSC phenotypes and leading to increased radiosensitivity. All data used in RR cell lines were based on cells between 5 and 6 weeks post radiation treatment
Paper: Acquisition of epithelial–mesenchymal transition and cancer stem cell phenotypes is associated with activation of the PI3K/Akt/mTOR pathway in prostate cancer radioresistance. L Chang, et al. Cell Death Dis. 2013 Oct;4(10):e875. PMC3920940, F7
Pathway figure: Diagram showing the model proposed for the association of EMT, CSCs and the PI3K/Akt/mTOR signaling pathway in CaP radioresistance and the effect of possible action of BEZ235 on radiosensitivity
